Type: natural product

Targets:
1. 5-HT1D receptor [HTR1D] (agonist, full agonist; pKi 7.0-7.3; human; PMID 8967979)
2. 5-HT6 receptor [HTR6] (agonist, full agonist; pKi 7.2; human; PMID 8522988)

Ligand: dimethyltryptamine